Relations of Homo sapiens APOBEC3B in Comparative Toxicogenomics Database, through Pathway Commons
Pathway Commons computed the links between genes from records about chemicals. Many just mean that two genes share a chemical or a treatment in the cited papers.

APOBEC3B changes the state of ATM [PMID 34998823]; CHEK2 [PMID 34998823]; TP53 [PMID 34998823].
APOBEC3B controls expression of H2AX [PMID 34998823]; TP53 [PMID 34998823].
APOBEC3B has its expression controlled by FTO [PMID 34998823]; NOG [PMID 27188386]; TGFB1 [PMID 30165855].
APOBEC3B has its state changed by AQP7 [PMID 11972053, 32406909]; AQP9 [PMID 11972053, 19341753, 32406909]; AS3MT [PMID 28537708, 32406909]; CTSL [PMID 23968587, 32406909]; FTO [PMID 34998823]; GSTO1 [PMID 16930657, 32406909]; PNP [PMID 12928150, 19248796, 32406909]; SLCO1B1 [PMID 16479312, 32406909].
APOBEC3B is affected by 17beta-estradiol [PMID 16474171, 17404688, 19139166, 20106945, 23019147, 30165855]; 2,2',4,4'-Tetrabromodiphenyl ether [PMID 23146750]; 2,3,7,8-tetrachlorodibenzodioxine [PMID 22298810]; Arsenic [PMID 34998823]; Dasatinib [PMID 20579391]; Enterolactone [PMID 19167446]; N(alpha)-methyl-L-tryptophan [PMID 31054353]; Resveratrol [PMID 19167446]; Zinc deficiency [PMID 22171008]; aflatoxin B1 [PMID 21632981, 30157460]; all-trans-retinoic acid [PMID 33167477]; aristolochic acid A [PMID 33212167]; arsenite(3-) [PMID 32406909]; benzo[a]pyrene [PMID 20106945, 21632981, 22316170, 27901495, 32234424]; benzo[a]pyrene diol epoxide I [PMID 20382639, 26238291]; benzo[e]pyrene [PMID 30157460]; bisphenol A [PMID 16474171, 29275510]; calcitriol [PMID 21592394]; carbamazepine [PMID 25979313]; cisplatin [PMID 27392435]; cobalt dichloride [PMID 19376846]; copper(II) sulfate [PMID 19549813]; coumestrol [PMID 19167446]; crocidolite asbestos [PMID 25351596]; cyclosporin A [PMID 20106945, 21632981, 25562108, 27989131].
APOBEC3B is affected by cytarabine [PMID 19194470]; diallyl trisulfide [PMID 34995734]; dimethylarsinous acid [PMID 23876855]; dorsomorphin [PMID 27188386]; entinostat [PMID 26272509, 27188386]; ethyl methanesulfonate [PMID 23649840]; formaldehyde [PMID 23649840]; genistein [PMID 16474171]; hydrogen peroxide [PMID 18951874]; iron dichloride [PMID 35984750]; isoflavones [PMID 17374662]; ivermectin [PMID 32959892]; methapyrilene [PMID 30157460]; methyl methanesulfonate [PMID 23649840]; nickel atom [PMID 24768652, 25583101]; nickel sulfate [PMID 22714537]; panobinostat [PMID 27188386]; paracetamol [PMID 21420995, 22230336]; polychlorobiphenyl [PMID 16474171]; potassium dichromate [PMID 23718831]; progesterone [PMID 17404688, 21795739]; quercetin [PMID 21632981]; ribonucleotide; silicon dioxide [PMID 25351596]; sodium arsenite [PMID 29301061].
APOBEC3B is affected by sodium dodecyl sulfate [PMID 31734321]; sulforaphane [PMID 26833863]; sunitinib [PMID 31533062]; temozolomide [PMID 31758290]; testosterone [PMID 21592394]; trichostatin A [PMID 24935251]; triclosan [PMID 30510588]; urethane [PMID 28818685]; valproic acid [PMID 24383497, 25979313, 26272509, 27188386, 28001369, 29154799].
APOBEC3B is in a complex with G3BP1.